MNXR204770: reaction in the MetaNetX namespace

Reaction: octanoyl-CoA (MNXM1093479) + 5 NADH (MNXM10) + 5 acetyl-CoA (MNXM1104266) + 3 FADH2 (MNXM1105762) + 11 H(+) (MNXM1) = 3 FAD (MNXM1364149) + linoelaidyl coenzyme A (MNXM1560664) + 5 CoA (MNXM727276) + 5 NAD(+) (MNXM8) + 5 H2O (WATER)
Mass and charge balanced.

The same reaction in each source database:
- VMH FAOXC18280m: 5 Water + 5 Nicotinamide adenine dinucleotide + 5 Coenzyme A + 3 Flavin adenine dinucleotide oxidized + linoelaidyl coenzyme A => 5 h + 5 Nicotinamide adenine dinucleotide - reduced + 5 Acetyl-CoA + 3 Flavin adenine dinucleotide reduced + Octanoyl-CoA (n-C8:0CoA)
